Arsenite-induced apoptosis can be attenuated via depletion of mTOR activity to restore autophagy †Electronic supplementary information (ESI) available. See DOI: 10.1039/c8tx00238j
Arsenite-induced apoptosis can be attenuated via depletion of mTOR activity to restore autophagy †Electronic supplementary information (ESI) available. See DOI: 10.1039/c8tx00238j . Chien-Wei Wu, et al. Toxicol Res (Camb). 2019 Jan 1;8(1):101-111. PMC6334498, F7

. A postulated scheme for the signaling pathway of arsenite-induced autophagy and apoptosis in HEK293 cells.
